Compound: 17alpha-(N-Acetyl-D-glucosaminyl)-estradiol 3-D-glucuronoside
KEGG compound C04806

Properties
* Formula: C32H45NO13
* Exact mass: 651.2891
* Mol weight: 651.70

Reactions
* UDP-N-acetyl-alpha-D-glucosamine + Estradiol-17alpha 3-D-glucuronoside <=> UDP + 17alpha-(N-Acetyl-D-glucosaminyl)-estradiol 3-D-glucuronoside (R04451, EC 2.4.1.39)

Classification
* Lipids > ST  Sterol lipids > ST02 Steroids > ST0201 C18 steroids (estrogens) and derivatives
* Lipids > ST  Sterol lipids > ST05 Steroid conjugates > ST0501 Glucuronides

Cross-references
* PubChem: 7368
* LIPIDMAPS: LMST05010027
* NIKKAJI: J1.128.988F
